Organism: Pectobacterium atrosepticum (strain SCRI 1043 / ATCC BAA-672) (Erwinia carotovora subsp. atroseptica)

Member: TDP-N-acetylfucosamine:lipid II N-acetylfucosaminyltransferase, gene wecF (ECA4202), UniProt Q6CZF0, EC 2.4.1.325
  beta-D-ManNAcA-(1->4)-alpha-D-GlcNAc-di-trans,octa-cis-undecaprenyl diphosphate + dTDP-4-acetamido-4,6-dideoxy-alpha-D-galactose = alpha-D-FucNAc4-(1->4)-beta-D-ManNAcA-(1->4)-D-GlcNAc-undecaprenyl diphosphate + dTDP + H(+) [RHEA:28759]
  Location: Cell inner membrane; Peripheral membrane protein
  Function: Catalyzes the synthesis of Und-PP-GlcNAc-ManNAcA-Fuc4NAc (Lipid III), the third lipid-linked intermediate involved in ECA synthesis.
  Evidence for the pathway: by sequence model
Member: UDP-N-acetyl-D-mannosaminuronic acid transferase, gene wecG (ECA4200), UniProt Q6CZF2, EC 2.4.1.180
  UDP-N-acetyl-alpha-D-mannosaminouronate + N-acetyl-alpha-D-glucosaminyl-di-trans,octa-cis-undecaprenyl diphosphate = beta-D-ManNAcA-(1->4)-alpha-D-GlcNAc-di-trans,octa-cis-undecaprenyl diphosphate + UDP + H(+) [RHEA:28366]
  Function: Catalyzes the synthesis of Und-PP-GlcNAc-ManNAcA (Lipid II), the second lipid-linked intermediate involved in enterobacterial common antigen (ECA) synthesis.
  Evidence for the pathway: by sequence model
Member: Probable ECA polymerase, gene wzyE (ECA4201), UniProt Q6CZF1
  Location: Cell inner membrane; Multi-pass membrane protein
  Function: Probably involved in the polymerization of enterobacterial common antigen (ECA) trisaccharide repeat units.
  Evidence for the pathway: by sequence model

Pathway: enterobacterial common antigen biosynthesis (bacterial outer membrane biogenesis) in Pectobacterium atrosepticum (strain SCRI 1043 / ATCC BAA-672) (Erwinia carotovora subsp. atroseptica).
